# asr

Organism: Escherichia coli K-12 MG1655
Source: RegulonDB 14.5
Location: 1671376-1671684, forward strand
Promoter sequences: the transcription start is the capital letter

Genes in order:
1. asr (b1597): periplasmic chaperone Asr

Transcription units:
- asr, from promoter asrp (sigma70), start -49 from asr, sequence gttacacgctgaaaccaaccactcacggaagtctgccattcccagggatatagttatttcAacggccccgcagtggggtta; activated by RcdA, PhoB-phosphorylated, DNA-binding transcriptional regulator RstA-phosphorylated; repressed by H-NS; ends at a mapped terminator. Weak evidence, PMID 10094685, 29468195, 23274360, 32385082, 22830299.
- asr, from promoter asrp2 (sigma38), start -49 from asr, sequence gttacacgctgaaaccaaccactcacggaagtctgccattcccagggatatagttatttcAacggccccgcagtggggtta; activated by RcdA, DNA-binding transcriptional regulator RstA-phosphorylated, PhoB-phosphorylated; repressed by H-NS; ends at a mapped terminator. Weak evidence, PMID 10094685, 29468195, 23274360, 32385082, 22830299.
